ANPEP (Homo sapiens): relations recorded in HumanCyc
Pathway Commons derived these pairs by rule from the database's reactions. Any PMIDs belong to those reactions, and may not test the pair.

ANPEP catalyses a step that precedes the step catalysed by ALAS1 [PMID 2095458]; ALAS2 [PMID 2095458]; BAAT [PMID 11980911, 12675513]; GARS1; GART [PMID 2183217]; GATM [PMID 3800397, 8547310, 12675513]; GCAT; GLYAT; GLYATL1; GLYATL2; GNMT [PMID 10843803, 11810299, 12675513]; GSS [PMID 447639, 7646467, 12675513]; KYAT1 [PMID 7883047]; KYAT3; SHMT1 [PMID 8505317, 8611185, 9038835, 12675513]; SHMT2 [PMID 8999870]; SLC32A1 [PMID 12675513, 12750892, 15383652].